Activation of NF-kappaB in B cells

Organism: Homo sapiens
Source: Reactome R-HSA-1169091

Part of: Downstream signaling events of B Cell Receptor (BCR)

DAG and calcium activate protein kinase C beta (PKC-beta, Kochs et al. 1991) which phosphorylates CARMA1 and other proteins (Sommer et al. 2005). Phosphorylated CARMA1 recruits BCL10 and MALT1 to form the CBM complex (Sommer et al. 2005, Tanner et al. 2007) which, in turn, recruits the kinase TAK1 and the IKK complex (Sommer et al. 2005, Shinohara et al. 2005 using chicken cells). TAK1 phosphorylates the IKK-beta subunit, activating it (Wang et al. 2001). The IKK complex then phosphorylates IkB complexed with NF-kappaB dimers in the cytosol (Zandi et al. 1998, Burke et al. 1999, Heilker et al. 1999), resulting in the degradation of IkB (Miyamoto et al. 1994, Traenckner et al. 1994, Alkalay et al. 1995, DiDonato et al. 1995, Li et al. 1995, Lin et al. 1995, Scherer et al. 1995, Chen et al. 1995). NF-kappaB dimers are thereby released and are translocated to the nucleus where they activate transcription (Baeuerle and Baltimore 1988, Blank et al. 1991, Ghosh et al. 2008, Fagerlund et al. 2008).
References, PMID: 9721103, 8387275, 11460167, 16356855, 7809113, 7831327, 10593898, 7862124, 7575604, 7628694, 9914500, 7479848, 7479976, 17428801, 16301747, 3129195, 7957109, 1756723, 19066035, 18462924

Steps in order:

(1) Protein Kinase C beta (PKC-beta, PRKCB) is activated
Human Protein kinase C beta (PKC-beta) is activated by calcium ions, diacylglycerol, and binds phosphatidylserine (Kochs et al. 1991). Experiments in mice have shown that knocking out PKC-beta causes severe defects in B cells, leading to the conclusion that PKC-beta is the predominant signaling PKC in these cells (Leitges et al. 1996, Su et al. 2002, Saijo et al. 2002).
Inputs: 3 Ca2+ [cytosol] + DAG [plasma membrane] + PS [plasma membrane] + PRKCB [cytosol]
Outputs: Activated PKC beta [plasma membrane]
Where:
  DAG = 1,2-diacyl-sn-glycerol
  PS = 3-sn-phosphatidyl-L-serine
  Activated PKC beta = complex of PRKCB, DAG, 3 Ca2+, PS
References, PMID: 12070292, 8387275, 12118249, 8670417
Follows, from another pathway: Calcium influx via CRAC (in Elevation of cytosolic Ca2+ levels); IP3R:I(1,4,5)P3 tetramer transports Ca2+ from ER lumen to cytosol (in FCGR3A-mediated IL10 synthesis); BLNK (SLP-65) Signalosome hydrolyzes phosphatidyinositol bisphosphate forming diacylglycerol and inositol-1,4,5-trisphosphate (in Antigen activates B Cell Receptor (BCR) leading to generation of second messengers)
Leads to: step 2

(2) PRKCB (PKC-beta) phosphorylates CARMA1
CARMA1 is phosphorylated at serines 559, 644, and 652 by Protein Kinase C beta (PKC-beta) (Sommer et al. 2005). CARMA1 is constitutively oligomerized (Tanner et al. 2007) and most CARMA1 in unstimulated cells is cytosolic (Sommer et al. 2005, Tanner et al. 2007), though a portion is constitutively associated with the plasma membrane (Gaide et al. 2002, Sommer et al. 2005). After phosphorylation, CARMA1 is associated with lipid rafts in the plasma membrane (Sommer et al. 2005). Note that some publications refer to CARMA1 with a different N-terminal methionine that is 7 amino acids shorter. In this case the phosphorylated serines are 552, 537, and 645.
Inputs: CARMA1 oligomer [cytosol] + 6 ATP [cytosol]
Outputs: 6 ADP [cytosol] + p-CARMA1 Oligomer [plasma membrane]
Catalysed by: Activated PKC beta [plasma membrane], protein serine/threonine kinase activity (active unit: PRKCB) (EC 2.7.11.-)
Where:
  CARMA1 oligomer = complex of 2 CARD11
  p-CARMA1 Oligomer = complex of 2 p-S559,S644,S652-CARD11
  p-S559,S644,S652-CARD11: with O-phospho-L-serine at 559, O-phospho-L-serine at 644, O-phospho-L-serine at 652
References, PMID: 16356855
Leads to: step 3

(3) Formation of CBM Complex
CARMA1 is phosphorylated and recruits BCL10 and MALT1 to the plasma membrane to form the CBM complex (Sommer et al. 2005, Tanner et al. 2007). Evidence from T cells (Jurkat cells) indicates that MALT1 and BCL10 oligomerize to activate the IKK complex (Zhou 2004).
Inputs: 2 MALT1 [cytosol] + p-CARMA1 Oligomer [plasma membrane] + 2 p-BCL10 [cytosol]
Outputs: p-CARMA1:MALT1:p-BCL10 [plasma membrane]
Where:
  p-BCL10: with phosphorylated residue
  p-CARMA1:MALT1:p-BCL10 = complex of 2 MALT1, p-CARMA1 Oligomer, 2 p-BCL10
References, PMID: 17428801, 16356855, 14695475
Leads to: step 4

(4) CARMA1:BCL10:MALT1 complex recruits TAK1 and IKK
TAK1 and the IKK complex are observed to migrate from the cytosol to lipid rafts containing the CARMA1:BCL10:MALT1 (CBM) complex (Sommer et al. 2005, Shinohara et al. 2005 using chicken cells). By analogy with activation of NF-KappaB signaling in T cells, TAK1 in B cells may also be bound to TAB1 and TAB2 or TAB3, which bind K63-conjugated polyubiquitin on a TRAF protein bound to the CBM complex (reviewed in Shinohara et al. 2009).
Inputs: p-CARMA1:MALT1:p-BCL10 [plasma membrane] + MAP3K7 [cytosol] + CHUK:IKBKB:IKBKG [cytosol]
Outputs: p-CARMA1:MALT1:p-BCL10:TAK1:IKK [plasma membrane]
Where:
  CHUK:IKBKB:IKBKG = complex of CHUK, IKBKG, IKBKB
  p-CARMA1:MALT1:p-BCL10:TAK1:IKK = complex of p-CARMA1:MALT1:p-BCL10, CHUK:IKBKB:IKBKG, MAP3K7
References, PMID: 16301747, 16356855, 19909372
Leads to: step 5

(5) TAK1 associated with the CBM complex phosphorylates IKKbeta
TAK1 phosphorylates IKK-beta (Wang et al. 2001). As inferred from chicken B cells, the reaction in human B cells may occur when TAK1 and the IKK complex are associated with the CARMA1:BCL10:MALT1 (CBM) complex. During T cell activation TAK1 forms a complex with TAB1 and TAB2, which binds K-63 conjugated polyubiquitin attached to TRAF6 associated with the CBM complex (Sun et al. 2004, reviewed in Shinohara et al. 2009). TRAF6 also polyubiquitinates IKK-gamma in T cells (Zhou et al. 2004). B cells contain functional TRAF6 and TRAF2 (Zhang et al. 2010) so the same mechanism may occur during activation of B cells.
Inputs: p-CARMA1:MALT1:p-BCL10:TAK1:IKK [plasma membrane] + ATP [cytosol]
Outputs: p-CARMA1:MALT1:p-BCL10:TAK1 [plasma membrane] + ADP [cytosol] + Active IKK complex [cytosol]
Catalysed by: p-CARMA1:MALT1:p-BCL10:TAK1:IKK [plasma membrane], protein serine/threonine kinase activity (active unit: MAP3K7) (EC 2.7.11.-)
Where:
  p-CARMA1:MALT1:p-BCL10:TAK1 = complex of p-CARMA1:MALT1:p-BCL10, MAP3K7
  Active IKK complex = complex of CHUK, p-S177,S181-IKBKB, IKBKG
  p-S177,S181-IKBKB: with O-phospho-L-serine at 177, O-phospho-L-serine at 181
References, PMID: 16301747, 11460167, 20449947, 19909372, 14695475
Leads to: step 6

(6) Activated IKK phosphorylates I-kappaB
Activated IKK complex phosphorylates the I-kappaB component of the cytoplasmic NF-kappaB complex (Zandi et al. 1998, Burke et al. 1999, Heilker et al. 1999). B cells contain I-kappaB-alpha, I-kappaB-beta, and I-kappaB-epsilon (Whiteside et al. 1997, Li and Nabel 1997).
Inputs: NF-kappa-B p50,p65,c-Rel:IKB + 2 ATP
Outputs: NF-kappa-B p50,p65,c-Rel:p-IKB + 2 ADP
Compartment: cytosol
Catalysed by: Active IKK complex, protein serine/threonine kinase activity (EC 2.7.11.-)
Where:
  NF-kappa-B p50,p65,c-Rel:IKB = any of NF-KappaB p50:p50:IKBA, NF-kappaB p50:c-Rel:IkB, NF-kappaB p50:p65:IKB, NF-kappaB p65:p65:IKB
  NF-KappaB p50:p50:IKBA = complex of NF-kappaB p50:p50, NFKBIA
  NF-kappaB p50:p50 = complex of 2 NFkB1 p50
  NF-kappaB p50:c-Rel:IkB = complex of IKB alpha,beta,epsilon, NF-kappaB p50:c-Rel
  IKB alpha,beta,epsilon = any of NFKBIA, NFKBIB, NFKBIE
  NF-kappaB p50:c-Rel = complex of NFkB1 p50, REL
  NF-kappaB p50:p65:IKB = complex of IKB alpha,beta,epsilon, NF-kB complex
  NF-kB complex = complex of NFkB1 p50, RELA
  NF-kappaB p65:p65:IKB = complex of IKB alpha,beta,epsilon, NF-kappaB p65:p65
  NF-kappaB p65:p65 = complex of 2 RELA
  NF-kappa-B p50,p65,c-Rel:p-IKB = any of NF-KappaB p50:p50:p-IKBA, NF-kappaB p50:c-Rel:p-IKB, NF-kappaB p50:p65:p-IKB, NF-kappaB p65:p65:p-IKB
  NF-KappaB p50:p50:p-IKBA = complex of NF-kappaB p50:p50, p-S32,S36-NFKBIA
  p-S32,S36-NFKBIA: with O-phospho-L-serine at 32, O-phospho-L-serine at 36
  NF-kappaB p50:c-Rel:p-IKB = complex of p-IKB alpha,beta,epsilon, NF-kappaB p50:c-Rel
  p-IKB alpha,beta,epsilon = any of p-S19,S23-NFKBIB, p-S157,S161-NFKBIE, p-S32,S36-NFKBIA
  p-S19,S23-NFKBIB: with O-phospho-L-serine at 19, O-phospho-L-serine at 23
  p-S157,S161-NFKBIE: with O-phospho-L-serine at 157, O-phospho-L-serine at 161
  NF-kappaB p50:p65:p-IKB = complex of p-IKB alpha,beta,epsilon, NF-kB complex
  NF-kappaB p65:p65:p-IKB = complex of NF-kappaB p65:p65, p-IKB alpha,beta,epsilon
References, PMID: 9135156, 9721103, 9315679, 10593898, 9914500
Leads to: step 7

(7) SCF with beta-TrCP1 or beta-TrCP2 binds NF-kappaB:phospho-IkB
SKP:Cul:F-box (SCF) complexes containing F-box factors Beta-TrCP1 (BTRCP, E3RSIkappaB) or beta-TrCP2 (BTRCP2, FBXW11, HOS) bind IkappaB (Yaron et al. 1998, Fuchs et al. 1999, Suzuki et al. 1999, Tan et al. 1999, Winston et al. 1999, Wu and Ghosh 1999).
Inputs: NF-kappa-B p50,p65,c-Rel:p-IKB + SCF-beta-TrCp1,2
Outputs: NF-kappaB:p-IkB:SCF-betaTrCP
Compartment: cytosol
Where:
  SCF-beta-TrCp1,2 = any of BTRC:CUL1:SKP1, CUL1:FBXW11:SKP1
  BTRC:CUL1:SKP1 = complex of BTRC, Skp1, Cul1
  CUL1:FBXW11:SKP1 = complex of FBXW11, Skp1, Cul1
  NF-kappaB:p-IkB:SCF-betaTrCP = complex of NF-kappa-B p50,p65,c-Rel:p-IKB, SCF-beta-TrCp1,2
References, PMID: 10321728, 9859996, 10230406, 10514424, 10066435, 9990852
Leads to: step 8

(8) SCF-beta-TrCP ubiquitinylates IkB
SKP:Cul:F-box (SCF) complexes containing F-box factors Beta-TrCP1 (BTRCP, E3RSIkappaB) or beta-TrCP2 (BTRCP2, FBXW11, HOS) catalyze the polyubiquitination of IkappaB (Yaron et al. 1998, Fuchs et al. 1999, Suzuki et al. 1999, Tan et al. 1999, Winston et al. 1999, Wu and Ghosh 1999).
Inputs: NF-kappaB:p-IkB:SCF-betaTrCP + ubiquitin
Outputs: NF-kappaB p50,p65,c-Rel:ub-p-IKB + SCF-beta-TrCp1,2
Compartment: cytosol
Where:
  ubiquitin = any of RPS27A(1-76), UBA52(1-76), UBB(1-76), UBB(77-152), UBB(153-228), UBC(1-76), UBC(77-152), UBC(153-228), UBC(229-304), UBC(305-380), UBC(381-456), UBC(457-532), UBC(533-608), UBC(609-684)
  NF-kappaB p50,p65,c-Rel:ub-p-IKB = any of NF-KappaB p50:p50:ub-p-IKBA, NF-kappaB p50:c-Rel:ub-p-IKB, NF-kappaB p50:p65:ub-p-IKB, NF-kappaB p65:p65:ub-p-IkB
  NF-KappaB p50:p50:ub-p-IKBA = complex of NF-kappaB p50:p50, Ub-K21,22-p-S32,S36-NFKBIA
  Ub-K21,22-p-S32,S36-NFKBIA: with O-phospho-L-serine at 32, O-phospho-L-serine at 36, ubiquitinylated lysine at 21, ubiquitinylated lysine at 22
  NF-kappaB p50:c-Rel:ub-p-IKB = complex of NF-kappaB p50:c-Rel, ub-p-IKB alpha,beta,epsilon
  ub-p-IKB alpha,beta,epsilon = any of Ub-K21,22-p-S32,S36-NFKBIA, p-S19,S23-Ub-NFKBIB, p-S157,S161-Ub-NFKBIE
  p-S19,S23-Ub-NFKBIB: with O-phospho-L-serine at 19, O-phospho-L-serine at 23, ubiquitinylated lysine
  p-S157,S161-Ub-NFKBIE: with O-phospho-L-serine at 157, O-phospho-L-serine at 161, ubiquitinylated lysine
  NF-kappaB p50:p65:ub-p-IKB = complex of NF-kB complex, ub-p-IKB alpha,beta,epsilon
  NF-kappaB p65:p65:ub-p-IkB = complex of p-S157,S161-Ub-NFKBIE, NF-kappaB p65:p65
References, PMID: 10321728, 9859996, 10230406, 10514424, 10066435, 9990852
Leads to: step 9

(9) Ubiquitinated IkB is degraded
Phosphorylated, ubiquitinated IkB is degraded by the proteasome (Miyamoto et al. 1994, Traenckner et al. 1994, Alkalay et al. 1995, DiDonato et al. 1995, Li et al. 1995, Lin et al. 1995, Scherer et al. 1995, Chen et al. 1995). IkB does not dissociate from NF-kB before it is proteolyzed (Miyamoto et al. 1994, Traenckner et al. 1994, DiDonato et al. 1995, Lin et al. 1995).
Inputs: NF-kappaB p50,p65,c-Rel:ub-p-IKB
Outputs: NF-kappaB p50,p65,c-Rel dimer + 3 ubiquitin
Compartment: cytosol
Catalysed by: 26S proteasome, endopeptidase activity
Where:
  NF-kappaB p50,p65,c-Rel dimer = any of NF-kappaB p50:c-Rel, NF-kappaB p50:p50, NF-kB complex, NF-kappaB p65:p65
  26S proteasome = complex of 20S CP, 19S regulatory particle
  20S CP = complex of 2 20S CP inner ring, 2 20S CP outer ring
  20S CP inner ring = complex of PSMB3, PSMB7, PSMB5, PSMB6, PSMB4, PSMB2, PSMB1
  20S CP outer ring = complex of PSMA6, PSMA3, PSMA7, PSMA1, PSMA5, PSMA2, PSMA4
  19S regulatory particle = complex of 19S RP lid, 19S RP base
  19S RP lid = complex of PSMD8, LP2
  LP2 = complex of 19S RP Lid Module 1, 19S RP LP3
  19S RP Lid Module 1 = complex of PSMD11, RPN8:RPN5:RPN9:RPN11
  RPN8:RPN5:RPN9:RPN11 = complex of PSMD14, PSMD7, PSMD12, PSMD13
  19S RP LP3 = complex of PSMD6, PSMD3, SEM1
  19S RP base = complex of ADRM1, PSMD1, RPT5:RPT4, PSMC2:PSMC1:PSMD2, RPT3:RPT6
  RPT5:RPT4 = complex of PSMC6, PSMC3
  PSMC2:PSMC1:PSMD2 = complex of RPT1:RPT2, PSMD2
  RPT1:RPT2 = complex of PSMC1, PSMC2
  RPT3:RPT6 = complex of PSMC5, PSMC4
References, PMID: 7957109, 7831327, 7809113, 7862124, 7575604, 7628694, 7479848, 7479976
Leads to: step 10

(10) NF-kappaB translocates from the cytosol to the nucleus
Nf-kappaB subunits contain nuclear localization sequences and, in the absence of IkB, are translocated to the nucleus (Bauerle and Baltimore 1988, Blank et al. 1991, Ghosh et al. 2008, Fagerlund et al. 2008). c-Rel binds to importins alpha5, alpha6, and alpha7; RelB binds to importins alpha5 and alpha6; p52 binds importin alpha3, alpha4, alpha5, and alpha6 (Fagerlund et al. 2008)
Inputs: NF-kappaB p50,p65,c-Rel dimer [cytosol]
Outputs: NF-kappaB p50,p65,c-Rel dimer [nucleoplasm]
References, PMID: 3129195, 1756723, 19066035, 18462924

Participating genes (54): ADRM1, BCL10, BTRC, CARD11, CHUK, CUL1, FBXW11, IKBKB, IKBKG, MALT1, MAP3K7, NFKB1, NFKBIA, NFKBIB, NFKBIE, PRKCB, PSMA1, PSMA2, PSMA3, PSMA4, PSMA5, PSMA6, PSMA7, PSMB1, PSMB2, PSMB3, PSMB4, PSMB5, PSMB6, PSMB7, PSMC1, PSMC2, PSMC3, PSMC4, PSMC5, PSMC6, PSMD1, PSMD11, PSMD12, PSMD13, PSMD14, PSMD2, PSMD3, PSMD6, PSMD7, PSMD8, REL, RELA, RPS27A, SEM1, SKP1, UBA52, UBB, UBC